MAP3K10 (mitogen-activated protein kinase kinase kinase 10)
Homo sapiens, PhosphoSitePlus kinase-substrate dataset

Notation: residue and position, then seven residues on each side, with modifiable residues in lower case

Substrates (2):
- DYRK2 (dual specificity tyrosine phosphorylation regulated kinase 2): T381 YEHQRVytyIQsRFY in Pkinase (in vitro); S449 sQKLLDAsKRAKNFV in Pkinase (in vitro)
- TCF3 (transcription factor 3): S379 AGAPGALsPsyDGGL (in vivo and in vitro); T355 NFsssPstPVGsPQG (in vivo and in vitro); S359 sPstPVGsPQGLAGt (in vivo and in vitro); S341 KALASIYsPDHssNN (in vivo and in vitro); S352 ssNNFsssPstPVGs (in vivo and in vitro)
